PFKFB3 (Homo sapiens): relations recorded in PhosphoSitePlus

PFKFB3 controls phosphorylation of ERBB2 [PMID 18669648, 19276368, 21983960, 23882028, 24275569, 27251275 and 2 more].
PFKFB3 has its phosphorylation controlled by AKT1 [PMID 9836440, 12065600, 15896703, 16115917, 18669648, 19276368 and 32 more]; CDK6 [PMID 18669648, 19690332, 20068231, 20071362, 20363803, 20393185 and 13 more]; IKBKB [PMID 27585591]; MAPKAPK2 [PMID 9836440, 12065600, 15896703, 16115917, 18669648, 19276368 and 32 more]; PIM2 [PMID 21712546, 23548149, 27251275, 33931981]; PRKAA1 [PMID 9836440, 12065600, 15896703, 16115917, 18669648, 19276368 and 32 more]; PRKACA [PMID 9836440, 12065600, 15896703, 16115917, 18669648, 19276368 and 32 more]; PRKCA [PMID 9836440, 12065600, 15896703, 16115917, 18669648, 19276368 and 32 more].